homogalacturonan biosynthesis (MetaCyc pathway; reactions matched in BKMS-react)

- polygalacturonate 4-alpha-galacturonosyltransferase (EC 2.4.1.43) [Arabidopsis thaliana GAUT1, GAUT11]: homogalacturonan + UDP-alpha-D-galacturonate = homogalacturonan + UDP
   note: natural substrates
   ids: MetaCyc 2.4.1.43-RXN
-  (EC 2.1.1): S-adenosyl-L-methionine + homogalacturonan = methyl-esterified homogalacturonan + S-adenosyl-L-homocysteine + H+
   note: natural substrates
   ids: MetaCyc RXN-2081
Gene names in square brackets are Swiss-Prot proteins with that EC number.